Organism: Mus musculus
Source: PhosphoSitePlus regulatory sites

Modified sites with a known effect (3):
- Y50 phosphorylation: ANQKGPVyVPDPTSS | function: enzymatic activity, induced | PMID 10934191
- Y409 phosphorylation: RIIEDNEyTAREGAK | domain PK_Tyr_Ser-Thr | function: phosphorylation; enzymatic activity, induced | note: phosphorylation of PKCD | PMID 10934191; 27531930
- Y520 phosphorylation: YTATESQyQQQP___ | function: enzymatic activity, inhibited | note: Y519 phosphorylation keeps the kinase in an inactive state and does not permit autophosphorylation at Y49 and Y408. | PMID 10934191

Protein: Hck (Hck proto-oncogene, Src family tyrosine kinase)
Protein type: EC 2.7.10.2; KINASE; Kinase, protein; Oncoprotein; Protein kinase, TK; Protein kinase, tyrosine (non-receptor)
UniProt: P08103
